# Robo2
Organism: Mus musculus
Protein name: Roundabout homolog 2

Receptors in cell-cell communication lists:
1. Robo1 (Roundabout homolog 1): listed by ConnectomeDB2025, NicheNet v1; inferred from the human pair; predicted; PMID 12504588
2. Robo2 (Roundabout homolog 2): listed by Baccin 2020, ConnectomeDB2025; inferred from the human pair; membrane ligand; curators' verdict: correct; PMID 12504588
3. Dcc (Netrin receptor DCC): listed by NicheNet v1; predicted
4. Dlg4 (MAGUK scaffold protein DLG4): listed by NicheNet v1; predicted
5. Il4ra: listed by NicheNet v1; predicted
6. Itpr3 (Inositol 1,4,5-trisphosphate-gated calcium channel ITPR3): listed by NicheNet v1; predicted
7. Neo1 (Neogenin): listed by NicheNet v1; predicted
8. Xpr1 (Solute carrier family 53 member 1): listed by NicheNet v1; predicted